Pathway figure: Ageing causes an aortic contractile dysfunction phenotype by targeting the expression of members of the extracellular signal‐regulated kinase pathway
Paper: Ageing causes an aortic contractile dysfunction phenotype by targeting the expression of members of the extracellular signal‐regulated kinase pathway. Christopher J. Nicholson, et al. J Cell Mol Med. 2022 Mar;26(5):1456-1465. PMC8899171, F6

Caption: Summary diagram/Graphical Abstract. A, Mechanisms of ERK‐induced smooth muscle cell contraction with ageing. (i) MLC Kinase is a Ca2+/Calmodulin‐dependent kinase and can be activated by increases in cytoplasmic ionized calcium ([Ca2+i]) levels, induced by depolarization or G‐protein‐coupled receptor‐mediated agonists, such as alpha adrenergic (α) agonists. (ii) agonists have also been demonstrated to promote the PKC‐dependent activation of MEK that subsequently phosphorylates ERK, resulting in its activation. ERK activation induces phosphorylation of the actin‐binding protein caldesmon, which releases its inhibitory action on actin, resulting in enhanced actomyosin cross‐bridge cycling. B, Diagrammatic summary of the effects of miR‐34a and −137 on ERK signalling. These miRs reduce the expression of both activators of and scaffolding proteins for ERK signalling. Src activates ERK through the direct phosphorylation of Raf., Paxillin functions as a scaffolding protein for the organization and activation of the ERK‐activating proteins FAK, Raf and MEK at focal adhesions
